Organism: Homo sapiens

Regulation collected from pathway and interaction resources:
1. ATM (Serine-protein kinase ATM) acts on [this gene product] [SPIKE; PMID 17525332]
2. Binding partners, no direction known: C2CD6 [HPRD, SPIKE; PMID 16189514]; CCDC33 [HPRD, SPIKE; PMID 16189514, 17145710]; CCNH [HPRD, IntAct, SPIKE; PMID 16189514, 25416956]; CCT2 [HuRI, IntAct; PMID 25416956, 32296183]; CCT3 [HPRD, HuRI, IntAct, SPIKE; PMID 16189514, 32296183]; CCT5 [HINT, HPRD, HuRI, IntAct, SPIKE; PMID 35271311, 16189514, 32296183]; CCT7 [HINT, HPRD, HuRI, IntAct; PMID 35271311, 11591653, 25416956, 31515488, 32296183]; FXR2 [HPRD, SPIKE; PMID 16189514, 16713569]; IL16 [HPRD, InnateDB, SPIKE; PMID 16189514]; NOC4L [HPRD, SPIKE; PMID 16189514, 17145710]; TRAPPC6A [HPRD, SPIKE; PMID 16189514]; VTA1 [HPRD, SPIKE; PMID 16189514]; [this gene product] [HINT, HPRD; PMID 32170109, 36949045, 11591653, 16189514]

Intercellular roles and location: intracellular

Target: ZNRD2
Identifier: O60232
Protein name: Ubiquitin ligase substrate adapter ZNRD2